MNXR99084: reaction in the MetaNetX namespace

Reaction: GDP (MNXM1103285) + Fn3rm2masn (MNXM163388) = GDP-L-fucose (MNXM1364175) + N3rm2masn (MNXM163518)
Not balanced or not checked.
Compounds:
- GDP (MNXM1103285; chebi:58189), C10H12N5O11P2, charge -3, SMILES NC1=NC2=C(N=CN2[C@@H]2O[C@H](COP(=O)([O-])OP(=O)([O-])[O-])[C@@H](O)[C@H]2O)C(=O)N1
- Fn3rm2masn (MNXM163388; biggM:fn3rm2masn)
- GDP-L-fucose (MNXM1364175; chebi:17009), C16H25N5O15P2, charge 0, SMILES C[C@@H]1OC(OP(=O)(O)OP(=O)(O)OC[C@H]2O[C@@H](N3C=NC4=C3N=C(N)NC4=O)[C@H](O)[C@@H]2O)[C@@H](O)[C@H](O)[C@@H]1O
- N3rm2masn (MNXM163518; biggM:n3rm2masn)

The same reaction in each source database:
- BiGG F6T6g: GDP C10H12N5O11P2 + H+ + Fn3rm2masn[g] = GDP-L-fucose + N3rm2masn[g]
